Causal activity model. Organism: Saccharomyces cerevisiae S288C.

1. myosin I tail binding, enabled by BBC1 [direct assay, physical interaction: PMID 11901111]
   occurs in: actin cortical patch [PMID 16824951]
   part of: negative regulation of Arp2/3 complex-mediated actin nucleation [PMID 12814545]

Gene products: BBC1

Model: BBC1 Scer binds the myosin tail and regulates actin nucleation